Entner-Doudoroff pathway in Synechocystis PCC 6803: Proposed regulatory roles and enzyme multifunctionalities
Entner-Doudoroff pathway in Synechocystis PCC 6803: Proposed regulatory roles and enzyme multifunctionalities. Anushree Bachhar, et al. Front Microbiol. 2022;13:967545. PMC9424857, F1

Schematic representation of the central carbon metabolism network implemented in the multi-level kinetic model of Synechocystis sp. PCC 6803. The blue highlights the reactions of the Entner-Doudoroff pathway. Red indicates the proposed secondary role or EDA and related pathway to proline; annotated gene IDs are included for the convenience. The model includes the Calvin-Benson cycle, glycogen synthesis (sink from glucose-6-phosphate), photorespiratory pathways, phosphoketolase pathway, glycolysis, the oxidative pentose pathway, Entner–Doudoroff pathway, and sink reactions (representing the adjacent pathway and the calculation of biomass production, indicated by metabolites in rectangular shapes). The reversibility of a particular reaction is indicated by two small arrows. Gray indicates the involved enzymes: RuBisCO, ribulose-1,5-bisphosphate carboxylase oxygenase; PGK, phosphoglycerate kinase; GAP, glyceraldehyde-3-phosphate dehydrogenase; TPI, triose-phosphate isomerase; ALDO, aldolase; FBPase, fructose-1,6 bisphosphatase; PFK, phosphofructokinase; TKT, transketolase; SBPase, sedoheptulose-1,7 bisphosphatase; RPI, phosphopentose isomerase; PPE, phosphopentose epimerase; PRK, phosphoribulokinase; GPI, glucose-6-phosphate isomerase; G6PD, glucose-6-phosphate dehydrogenase; PGD, phosphogluconate dehydrogenase; PGPase, phosphoglycolate phosphatase; PKET, phosphoketolase; GOX, glycolate oxidase; SGAT, serineglyoxylate transaminase; HPR, hydroxypyruvate reductase; GLYK, glycerate kinase; AGT, alanineglyoxylate transaminase; TSS, tartronatesemialdehyde synthase; TSR, tartronatesemialdehyde reductase; SHMT, serine hydroxymethyltransferase; GLOX, glyoxylate oxidase; PSAT*, phosphoserine transaminase; PPC, phosphoenolpyruvate carboxylase; PGM, phosphoglycerate mutase; ENO, enolase; GND, 6-phosphogluconate dehydrogenase; ZWF, glucose-6-phosphate dehydrogenase; EDD, 6P-gluconate dehydratase; EDA, 2-keto-3-deoxygluconate-6- phosphate aldolase; aspC, L-erythro-4-hydroxyglutamate:2-oxoglutarate aminotransferase (activity of aspartate aminotransferase); putA, delta-1-pyrroline-5-carboxylate dehydrogenase; proC, pyrroline-5-carboxylate reductase. Names of metabolites in the suggested (red) pathway: 4-H-2-OG 4-hydroxy-2-oxoglutarate, E4-HGlu L-erythro-4-hydroxyglutamate, 1-PYRR L-1-pyrroline-5-carboxylate. The open book symbol indicates the involvement of the metabolite in other reaction(s). The scheme was created in SimBiology toolbox of MATLAB 2021b (The MathWorks, Inc., Natick, Massachusetts, United States of America), http://www.mathworks.com.

Possible Homo sapiens genes, matched automatically to the figure's text: EDA, PROC, PEPC, HPR, AGT, GAPDH
